Boceprevir Drug Metabolism (PW132523)

Organism: Homo sapiens
Category: Metabolic

Proteins:
Solute carrier organic anion transporter family member 1B1 (SLCO1B1, Q9Y6L6)

Compounds and other labels in the diagram:
Liver

Summary:
Boceprevir is a drug that is not metabolized by the human body as determined by current research and biotransformer analysis. Boceprevir passes through the liver and is then excreted from the body mainly through the kidney.

References:
PMID 29126136